Ferrous gluconate Drug Metabolism (SMP0130586, PW132254)

Organism: Homo sapiens
Category: Metabolite Pathway / Metabolic

Proteins:
Solute carrier organic anion transporter family member 1B1 (SLCO1B1, Q9Y6L6)

Compounds and other labels in the diagram:
Liver

Description:
Ferrous gluconate is a drug that is not metabolized by the human body as determined by current research and biotransformer analysis. Ferrous gluconate passes through the liver and is then excreted from the body mainly through the kidney.

References:
PMID 29126136, PMID 10358072, PMID 10601278, PMID 10644574